# The Melittin (Melittin) Family (TC 1.C.18)

Transporter Classification Database family. Class 1: Channels/Pores; subclass 1.C: Pore-Forming Toxins (Proteins and Peptides). Superfamily: Cecropin Superfamily.

Many organisms synthesize proteins (or peptides) which are degraded to relatively small hydrophobic or amphipathic, bioactive peptides. These peptides exhibit antibiotic, fungicidal, virucidal, hemolytic and/or tumoricidal activities by interacting with membranes and forming transmembrane channels that allow the free flow of electrolytes, metabolites and water across the phospholipid bilayers. Most of these peptides appear to function in biological warfare. There are many designations given to these bioactive peptides. They include the magainins, cecropins, melittins, defensins, bacteriocidins, etc. Certain common structural features observed between members of distinct families suggest that at least some of these families share a common ancestry. The process of pore formation for mellitin in lipid bilayers has been studied in some detail (Lee et al. 2013). Melittin (26 residues) is possibly the best studied of the insect peptide toxins. It is found in the venom of the European honey bee, Apis mellifera. Three-dimensional structures of melittin have been elucidated. The ohmic behavior of melittin is explained by the persistence of the peptide orientation initially assumed at trans-negative potentials, even after application of trans-positive ones (Becucci et al. 2016). The interactions of melittin with the outer and cytoplasmic membranes of live E. coli cells has been studied (Yang et al. 2018).

Time-dependent pore formation has been studied in individual giant unilamellar vesicles exposed to a melittin solution (Lee et al., 2008). An individual vescile first expanded its surface area at constant volume and then suddenly reversed expansion of its volume at constant area. The area expansion, the volume expansion, and the point of reversal all matched the results of equilibrium measurements performed on peptide-lipid mixtures. The mechanism includes negative feedback that makes peptide-induced pores stable with a well defined size. Melittin creates transient pores in lipid bilayers (Santo et al. 2013; Wiedman et al. 2013). It and its derivatives penetrate and form water channels in bacterial and mammalian cell membranes (Wu et al. 2016). The energetics of the process involving addition of melittin to a membrane of known composition to form a transmembrane pore have been estimated (Lyu et al. 2017).

Sengupta et al. (2008) used molecular dynamics simulation to study the interaction of a specific class of melittin with a dipalmitoylphosphatidylcholine bilayer. Transmembrane pores spontaneously formed above a critical peptide to lipid ratio. The lipid molecules bent inwards to form a toroidally shaped pore but with only one or two peptides lining the pore, in contrast to the traditional models of toroidal pores in which the peptides are assumed to adopt a transmembrane orientation. Sengupta et al., 2008 reported that peptide aggregation, either prior to or after binding to the membrane surface, is a prerequisite for pore formation, but that the presence of a stable helical secondary structure of the peptide is not. Electrostatic interactions are important in the poration process; removing charges of the basic amino-acid residues of melittin prevents pore formation. In the absence of counter ions, pores not only form more rapidly, but lead to membrane rupture via a novel recursive poration pathway.

A 9-mus all-atom molecular-dynamics simulation starting from a closely packed transmembrane melittin tetramer in DMPC showed formation of a toroidal pore after 1 mus (Leveritt et al. 2015). The pore remains stable with a roughly constant radius for the rest of the simulation. One or two melittin monomers frequently transitioned between transmembrane and surface states. All four peptides were largely helical. A simulation in a DMPC/DMPG membrane did not lead to a stable pore, consistent with the experimentally observed lower activity of melittin in anionic membranes. Thus, a dynamic toroidal pore seems to account for the transport properties of melittin (Leveritt et al. 2015). Melittin can form small short-lived pores and larger more stable pores (Sun et al. 2015). The mecnanism of melittin action has been reviewed (Hong et al. 2019). Conformational changes and inter-peptide cooperation of the peptide, as well as melittin-induced disturbances to membrane structure, such as deformation and lipid extraction, were regarded as key factors influencing membrane insertion. The associated intermediate states in peptide conformations, lipid arrangements, membrane structure, and mechanical properties during this process were specifically considered. Potential strategies for enhancing the poration ability and improving the antimicrobial performance of AMPs are included as well (Hong et al. 2019).

Melittin peptides in lipid bilayers adopt either a transmembrane conformation or a U-shaped conformation, which are referred to as T- and U-peptides, respectively. Several U-peptides and/or T-peptides aggregate to form stable pores. Sun et al. 2022 analyzed a T-pore consisting of four T-peptides and a U-pore consisting of three U-peptides and one T-peptide. In both pores, peptides are organized in a manner such that polar residues face inward and hydrophobic residues face outward, which stabilizes the pores and produces water channels. Compared with the U-pore, the T-pore has lower energy, larger pore diameter, and higher permeability. However, the T-pore occurs less frequently than the U-pore, probably because the formation of the T-pore is kinetically slower than that of the U-pore. The stability and permeability of both pores were confirmed (Sun et al. 2022). Melittin and magainin-I at low peptide-to-lipid ratios form different types of pores and use different ranslocation mechanisms (Volovik and Batishchev 2024).

The generalized transport reaction catalyzed by channel-forming amphipathic peptides is:

Small solutes, electrolytes and water (in) small solutes, electrolytes and water (out)